Regulon: BirA regulon
Species: Photorhabdus luminescens subsp. laumondii TTO1
Database: RegPrecise 3
Biological process: Biotin biosynthesis
Effector: Biotin
Regulator family: BirA
Regulator locus tag: plu4732
Regulog: BirA - Enterobacteriales
Regulator type: Transcription factor
Regulation mode: repressor
Size: 5 genes in 2 operons
Method: comparative genomics reconstruction; positions are relative to the first gene's start codon

Regulated operons:
Operon bioA
  Site: CTGTCAACC-(15)-GGTTTACGT at -41 (score 8.4)
  bioA (plu1484): Adenosylmethionine-8-amino-7-oxononanoate aminotransferase (EC 2.6.1.62)
Operon bioB-bioF-bioC-bioD
  Site: ACGTAAACC-(15)-GGTTGACAG at -86 (score 8.4)
  bioB (plu1485): Biotin synthase (EC 2.8.1.6)
  bioF (plu1486): 8-amino-7-oxononanoate synthase (EC 2.3.1.47)
  bioC (plu1487): Biotin synthesis protein bioC
  bioD (plu1488): Dethiobiotin synthetase (EC 6.3.3.3)
